Regulator: CRYBB2
Type: protein
Organism: Homo sapiens
Identifier: P43320
Protein name: Beta-crystallin B2

Targets:
1. CRYBB2 up-regulates Maintenance_of_lens_transparency (phenotype) (indirect). PMID 16319073
2. CRYBB2 up-regulates the activity of CRYBB1 by binding. PMID 16319073
3. CRYBB2 up-regulates the activity of CRYBB2 by binding. PMID 16319073
4. CRYBB2 up-regulates the activity of CRYBB3 by binding. PMID 16319073